Curated chemical-gene interactions, Comparative Toxicogenomics Database
Organism: Gallus gallus

The compound results in increased expression of mRNA:
- HSD3B2 (PMID 24273086)

Compound: vinyl bromide (MeSH C003763)
